# poly(ribitol-phosphate) beta-glucosyltransferase
EC 2.4.1.53
Class: Transferases > Glycosyltransferases > Hexosyltransferases
Systematic name: UDP-alpha-D-glucose:4-O-[(1-D-ribitylphospho)n-(1-D-ribitylphospho)-(2R)-1-glycerophospho]-N-acetyl-beta-D-mannosaminyl-(1->4)-N-acetyl-alpha-D-glucosaminyl-diphospho-ditrans,octacis-undecaprenol beta-D-glucosyltransferase (configuration-inverting)
Also called: TarQ; UDP glucose-poly(ribitol-phosphate) beta-glucosyltransferase; uridine diphosphoglucose-poly(ribitol-phosphate) beta-glucosyltransferase; UDP-D-glucose polyribitol phosphate glucosyl transferase; UDP-D-glucose:polyribitol phosphate glucosyl transferase; UDP-glucose:poly(ribitol-phosphate) beta-D-glucosyltransferase

Reaction
- n UDP-alpha-D-glucose + 4-O-[(1-D-ribitylphospho)n-(1-D-ribitylphospho)-(2R)-1-glycerophospho]-N-acetyl-beta-D-mannosaminyl-(1->4)-N-acetyl-alpha-D-glucosaminyl-diphospho-ditrans,octacis-undecaprenol = n UDP + 4-O-[(2-beta-D-glucosyl-1-D-ribitylphospho)n-(1-D-ribitylphospho)-(2R)-1-glycerophospho]-N-acetyl-beta-D-mannosaminyl-(1->4)-N-acetyl-alpha-D-glucosaminyl-diphospho-ditrans,octacis-undecaprenol

Reactions in KEGG
- UDP-glucose + Poly(ribitol phosphate) <=> UDP + beta-D-Glucosylpoly(ribitol phosphate) (R02716)
- G10558 + UDP-D-glucose <=> G10559 + UDP (R06181)
- n UDP-glucose + 4-O-[(1-D-Ribitylphospho)n-(1-D-ribitylphospho)-(2R)-1-glycerophospho]-N-acetyl-beta-D-mannosaminyl-(1->4)-N-acetyl-alpha-D-glucosaminyl-diphospho-ditrans,octacis-undecaprenol <=> n UDP + 4-O-[(2-beta-D-Glucosyl-1-D-ribitylphospho)n-(1-D-ribitylphospho)-(2R)-1-glycerophospho]-N-acetyl-beta-D-mannosaminyl-(1->4)-N-acetyl-alpha-D-glucosaminyl-diphospho-ditrans,octacis-undecaprenol (R12036)
- n UDP-D-glucose + PolyRboP-WTA <=> n UDP + beta-Glycosylated WTA (R12866)

Substrates
- UDP-alpha-D-glucose; 4-O-[(1-D-ribitylphospho)n-(1-D-ribitylphospho)-(2R)-1-glycerophospho]-N-acetyl-beta-D-mannosaminyl-(1->4)-N-acetyl-alpha-D-glucosaminyl-diphospho-ditrans,octacis-undecaprenol

Products
- UDP; 4-O-[(2-beta-D-glucosyl-1-D-ribitylphospho)n-(1-D-ribitylphospho)-(2R)-1-glycerophospho]-N-acetyl-beta-D-mannosaminyl-(1->4)-N-acetyl-alpha-D-glucosaminyl-diphospho-ditrans,octacis-undecaprenol

Pathways
- Teichoic acid biosynthesis (map00552)

Comment
- Involved in the biosynthesis of poly ribitol phosphate teichoic acids in the cell wall of the bacterium Bacillus subtilis W23. This enzyme adds a beta-D-glucose to the hydroxyl group at the 2 position of the ribitol phosphate units.

Orthologs
- poly(ribitol-phosphate) beta-glucosyltransferase (tarQ, K22709)

History
- EC 2.4.1.53 created 1972, modified 2018

References
- Chin T et al. Synthesis of teichoic acids. VI. The formation of multiple wall polymers in Bacillus subtilis W-23. Arch Biochem Biophys 116:358-67 (1966) PMID:4960203
- Brown S et al. Methicillin resistance in Staphylococcus aureus requires glycosylated wall teichoic acids. Proc Natl Acad Sci U S A 109:18909-14 (2012) PMID:23027967
